SNAPC1
Organism: Homo sapiens
Identifier: Q16533
Protein name: snRNA-activating protein complex subunit 1

Regulation collected from pathway and interaction resources:
AR (Androgen receptor) regulates transcription of SNAPC1 [HTRIdb; PMID 20610535]
FOXP3 (Forkhead box protein P3) regulates transcription of SNAPC1 [HTRIdb; PMID 20554955]
GATA3 (Trans-acting T-cell-specific transcription factor GATA-3) induces transcription of SNAPC1 [HTRI, HTRIdb, DoRothEA confidence D; PMID 19559773]
POU2F1 (POU domain, class 2, transcription factor 1) induces transcription of SNAPC1 [RegNetwork, TRED, TRRUST, DoRothEA confidence A; PMID 9644240]
SP1 (Transcription factor Sp1) induces transcription of SNAPC1 [TRRUST, DoRothEA confidence D; PMID 9644240]
Binding partners, no direction known: RB1 [HPRD, SPIKE; PMID 11094070, 16189514]; SNAPC3 [HINT, HPRD, HuRI, IntAct, SPIKE; PMID 11056176, 33961781, 36369505, 36424526, 37165065, 9003788, 32296183, 16189514]; SNAPC4 [HINT, HPRD, IntAct; PMID 11056176, 33961781, 36369505, 36424526, 37165065]; TBP [DIP, HPRD; PMID 8524284]

Intercellular roles and location: intracellular